decreased DNA methylation of tyrosine hydroxylase leads to obesity
Key event relationship 1618, AOP-Wiki
Upstream event: decreased DNA methylation of tyrosine hydroxylase
Downstream event: obesity

Part of:
- Epigenetic modification of PPARG leading to adipogenesis (AOP 72)